Regulated operon: ylbJ
Organism: Bacillus subtilis 168
Source: DBTBS 4.1

Genes
Genes Synonyms Direction Genome position Function COG ID
ylbJ
- 1570574..1571800 COG3314S

Operon evidence: upstream and downstream genes are in the opposite direction
Reference: Genbank Z98682

Promoters

Binding factor Regulation Location Absolute position Binding seq.(cis-element) Experimental evidence
SigE Promoter -39:+9 1571893..1571940 TATGGTCTAAACTGAACCCCTATGCTCGTATATTAGTACAAAGAATCA Eichenberger P, et al. (2003): AR, 5'-RACE-PCR
SpoIIID Negative ND ND ND Eichenberger P, et al. (2004): GS AR

Terminator

Terminator sequence Absolute position Position from stop codon Free energy [kcal/mol] Downstream of
TGACAAACGGAACAAAAAAAGGATGAGTCAAAACCCTCATCCTTGTCTGAATTTTTG
                    >>>>>>>        <<<<<<<
1570558..1570579
-5..16
-10.2
ylbJ
